Reaction: coenzyme F390 (guanosine) + diphosphate = GTP + oxidized coenzyme F420-2
Not balanced or not checked.

The same reaction in each source database:
- ModelSEED: GTP + coenzyme ferredoxin 420-2 (oxidized) = PPi + H+ + coenzyme F390 (guanosine)

Names: coenzyme F390 synthetase (GTP); CF3Sg

Source identifiers: ModelSEED rxn10467
MetaNetX MNXR190192
